glycerol-3-phosphate:phosphate antiporter (Glycerol-3-phosphate transporter, glpT, UniProt P08194)

Organism: Escherichia coli K-12

Function:
Involved in glycerol-3-phosphate transmembrane transporter activity. Responsible for glycerol-3-phosphate uptake.

Transport:
Phosphate: Periplasmic Space <= Cytosol; Glycerol 3-phosphate: Periplasmic Space => Cytosol; transporter in Inner Membrane